Figure illustrates two major pathways of flavonoid metabolism sourced from the KEGG database (map00946) along with ECs that have the potential to act upon substrates mentioned in these pathways
Landscape of flavonoid metabolism in human gut microbiome and its association with health and disease. Deepika Pateriya, et al. Gut Microbes Rep. 2025 Jun 25;2(1). PMC12940152, F2

The figure illustrates two major pathways of flavonoid metabolism sourced from the KEGG database (map00946) along with ECs that have the potential to act upon substrates mentioned in these pathways. (A) Depicts the equol biosynthesis pathway. (B) Shows the flavonol/flavone degradation pathway. Previously reported enzymes in map00946 are highlighted in pink. Previously unreported ECs potentially involved in flavonoid metabolism, identified in this study are depicted without color and connected by dotted lines to their potential substrates. Two of these ECs (7.6.2.2 and 3.2.1.20) are separately highlighted in yellow, since these are not reported to modify but may interact with flavonoid substrates. Numbers associated with each dotted line correspond to detailed information about these ECs in Table 1
